MNXR167199: reaction in the MetaNetX namespace

Reaction: hexacosenoyl-CoA (MNXM147119) + sphinganine (MNXM733692) = N-hexacosenoylsphinganine (MNXM147196) + CoA (MNXM727276)
Not balanced or not checked.
Compounds:
- hexacosenoyl-CoA (MNXM147119; chebi:74161), C22H31N7O17P3S*, charge -4, SMILES [*]C(=O)SCCNC(=O)CCNC(=O)[C@H](O)C(C)(C)COP(=O)([O-])OP(=O)([O-])OC[C@H]1O[C@@H](N2C=NC3=C2N=CN=C3N)[C@H](O)[C@@H]1OP(=O)([O-])[O-]
- sphinganine (MNXM733692; chebi:57817), C18H40NO2, charge 1, SMILES CCCCCCCCCCCCCCC[C@@H](O)[C@@H]([NH3+])CO
- N-hexacosenoylsphinganine (MNXM147196; chebi:74162), C19H38NO3*, charge 0, SMILES [*]C(=O)N[C@@H](CO)[C@H](O)CCCCCCCCCCCCCCC
- CoA (MNXM727276; chebi:57287), C21H32N7O16P3S, charge -4, SMILES CC(C)(COP(=O)([O-])OP(=O)([O-])OC[C@H]1O[C@@H](N2C=NC3=C2N=CN=C3N)[C@H](O)[C@@H]1OP(=O)([O-])[O-])[C@@H](O)C(=O)NCCC(=O)NCCS

The same reaction in each source database:
- Rhea 36719: hexacosenoyl-CoA + sphinganine = N-hexacosenoylsphinganine + CoA + H(+)
